# transmembrane protease serine 11B
KEGG ortholog K09751
Symbol: TMPRSS11B
EC: 3.4.21.-

Functional classification
* KEGG Orthology (KO) > Brite Hierarchies > Protein families: metabolism > Peptidases and inhibitors
* Peptidases and inhibitors > Serine peptidases > Family S1: chymotrypsin family

Genes in model organisms
* Homo sapiens (human): TMPRSS11B
* Mus musculus (house mouse): Tmprss11b
* Rattus norvegicus (rat): Tmprss11b

References
* Luke MM et al. Gene variants associated with ischemic stroke: the cardiovascular health study. Stroke 40:363-8 (2009) doi:10.1161/STROKEAHA.108.521328
